Immune checkpoints in a tumor microenvironment (TME)
Role of Next Generation Immune Checkpoint Inhibitor (ICI) Therapy in Philadelphia Negative Classic Myeloproliferative Neoplasm (MPN): Review of the Literature. Ruchi Yadav, et al. Int J Mol Sci. 2023 Aug;24(15). PMC10420159, F1

Immune checkpoints in a tumor microenvironment (TME). T cell activation is induced as APCs present tumor antigens to naïve T cells. The MHC and TCR signaling pathway provides a signal for T cell activation whereas immune checkpoints inhibit T cell activation in TME. Immune checkpoint markers are expressed on T cells, and ligands are present on APCs, tumor cells, and stromal cells such as CAFs and MDSCs. Abbreviations: APCs—antigen-presenting cells; MHC—major histocompatibility complex; TCR—T cell receptor; TME—tumor microenvironment; MDSCs—myeloid-derived suppressor cells; PD-1—programmed death 1; PD-L2—programmed cell death ligand-2; VISTA—V-domain immunoglobulin containing suppressor T cell activation; HHLA2—human endogenous retrovirus-H long terminal repeat-associated protein 2; TIM-3—T cell immunoglobulin and mucin domain 3; Gal-9—Galedctin-9; CAFs—cancer-associated fibroblasts; LAG-3—lymphocyte activated gene-3; CTLA-4—cytotoxic T-lymphocyte antigen-4

Text mining of the figure suggests these Homo sapiens genes: APCS, CD86, CD80, LAG3, HHLA2
